EC 5.1.3.35: 2-epi-5-epi-valiolone 7-phosphate 2-epimerase (BRENDA)
Reaction: 2-epi-5-epi-valiolone 7-phosphate = 5-epi-valiolone 7-phosphate
Class: Isomerases > Racemases and epimerases > Acting on carbohydrates and derivatives
Synonyms: AcbO

Protein:
- acbO (Q8RMD1) (gene acbO); Actinoplanes sp. [Zhang 2002, Zhang 2003]

Natural substrates and products:
- 2-epi-5-epi-valiolone 7-phosphate <=> 5-epi-valiolone 7-phosphate; Actinoplanes sp. [Zhang 2002, Zhang 2003]

Substrates and products:
- 2-epi-5-epi-valiolone 7-phosphate <=> 5-epi-valiolone 7-phosphate (2-epimerisation; product: chemical structure of the purified reaction product is proven by NMR spectroscopy, forms a and b via ring flip, overview); Actinoplanes sp. [Zhang 2003]
- 2-epi-5-epi-valiolone 7-phosphate <=> 5-epi-valiolone 7-phosphate (2-epimerisation; product: product identification by TLC analysis, overview); Actinoplanes sp. [Zhang 2002]

Cofactors:
- the purfied recombinant His-tagged AcbO protein is actively converting the product of the AcbM-catalysed reaction in absence of any other cofactor or coenzyme; Actinoplanes sp. [Zhang 2003]

Function:
- metabolism (the enzyme is involved in the acarbose biosynthesis, pathway overview. The C7-cyclitol 2-epi-5-epi-valiolone is the first precursor of the cyclitol moiety of the alpha-glucosidase inhibitor acarbose in Actinoplanes sp. SE50. The 2-epi-5-epi-valiolone becomes phosphorylated at C7 by the ATP-dependent kinase AcbM prior to the next modifications); Actinoplanes sp. [Zhang 2003]
- metabolism (the enzyme is involved in the acarbose biosynthesis, pathway overview. The biosynthesis of the C7-cyclitol, called valienol (or valienamine), of the alpha-glucosidase inhibitor acarbose starts from the cyclization of sedo-heptulose 7-phosphate to 2-epi-5-epivaliolone. Synthesis of the intermediate 2-epi-5-epi-valiolone is catalyzed by the cyclase AcbC encoded in the biosynthetic (acb) gene cluster of Actinoplanes sp. SE50/110. The cyclitol precursor 2-epi-5-epi-valiolone is phosphorylated, forming the intermediate 2-epi-5-epi-valiolone 7-phosphate, by the enzyme AcbM as a first step in its conversion to the valienol moiety. Epimerase AcbO catalyzes the next conversion step, leading to an isomeric phosphorylated substance with the same molecular mass, most likely the epimerization product of 2-epi-5-epivaliolone 7-phosphate to 5-epi-valiolone 7-phosphate); Actinoplanes sp. [Zhang 2002]

Subunits:
- x * 29500, recombinant His-tagged enzyme, SDS-PAGE, x * 30616, sequence calculation; Actinoplanes sp. [Zhang 2003]

Molecular weight:
- 29500 Da (x * 29500, recombinant His-tagged enzyme, SDS-PAGE, x * 30616, sequence calculation); Actinoplanes sp. [Zhang 2003]
- 30616 Da (x * 29500, recombinant His-tagged enzyme, SDS-PAGE, x * 30616, sequence calculation); Actinoplanes sp. [Zhang 2003]

pH optimum:
- 7.6 (assay at); Actinoplanes sp. [Zhang 2002, Zhang 2003]

Temperature optimum:
- 30 °C (assay at); Actinoplanes sp. [Zhang 2002, Zhang 2003]

Cloning:
- gene acbO, encoded in the acbKMLNOC operon, DNa and amino acid sequence determination and analysis, overexpression of N-terminally His-tagged enzyme in Streptomyces lividans strain TK64, expression in Escherichia coli is not successful, method development, overview; Actinoplanes sp. [Zhang 2002]
- gene acbO, encoded in the acbKMLNOC operon, overexpression of N-terminally His-tagged enzyme in Streptomyces lividans strain TK64 under the control of an inducible promoter (ptipA); Actinoplanes sp. [Zhang 2003]

Purification:
- recombinant His-tagged enzyme from Streptomyces lividans strain TK64 by nickel affinity chromatgraphy; Actinoplanes sp. [Zhang 2003]

Names used:
- AcbO; Actinoplanes sp. [Zhang 2002, Zhang 2003]

References:
[Zhang 2002] Zhang, C.S.; Stratmann, A.; Block, O.; Brückner, R.; Podeschwa, M.; Altenbach, H.J.; Wehmeier, U.F.; Piepersberg, W. Biosynthesis of the C(7)-cyclitol moiety of acarbose in Actinoplanes species SE50/110. 7-O-Phosphorylation of the initial cyclitol precursor leads to proposal of a new biosynthetic pathway (2002), J. Biol. Chem., 277, 22853-22862.
[Zhang 2003] Zhang, C.S.; Podeschwa, M.; Altenbach, H.J.; Piepersberg, W.; Wehmeier, U.F. The acarbose-biosynthetic enzyme AcbO from Actinoplanes sp. SE 50/110 is a 2-epi-5-epi-valiolone-7-phosphate 2-epimerase (2003), FEBS Lett., 540, 47-52.